Data on one enzyme class from the literature (BRENDA)
Reaction: (-)-lariciresinol + NADP+ = (-)-pinoresinol + NADPH + H+
Natural substrates and products in Linum usitatissimum: (-)-pinoresinol + NADPH + H+ -> (-)-lariciresinol + NADP+ [Fang 2016, Renouard 2014, Corbin 2017]; (-)-pinoresinol is successively converted into (-)-lariciresinol and (+)-secoisolariciresinol by isozyme LuPLR1, cf. EC 1.23.1.4 [Renouard 2014]; (-)-pinoresinol is successively converted into (-)-lariciresinol and (+)-secoisolariciresinol by isozyme PrR1, cf. Ec 1.23.1.4 [Corbin 2017]
Substrates and products in Linum usitatissimum: (-)-pinoresinol + NADPH + H+ -> (-)-lariciresinol + NADP+ [von Heimendahl 2005, Hemmati 2010, Renouard 2012]; (-)-lariciresinol + NADPH + H+ -> (+)-secoisolariciresinol + NADP+ [Hano 2006]
Cofactors in Linum usitatissimum: NADPH [von Heimendahl 2005, Hemmati 2010, Hano 2006, Renouard 2012, Fang 2016, Corbin 2017]
Function in Linum usitatissimum: metabolism (the pinoresinol-lariciresinol reductase gene, LuPLR1, encoding bifunctional pinoresinol-lariciresinol reductase, is a key gene involved in secoisolariciresinol diglucoside (SDG) biosynthesis, proposed biosynthesis pathway of SDG oligomer, overview) [Fang 2016]; physiological function (the pinoresinol-lariciresinol reductase gene, LuPLR1, encoding bifunctional pinoresinol-lariciresinol reductase, is a key gene involved in secoisolariciresinol diglucoside (SDG) biosynthesis, responsible for the synthesis of the enantiomer (+)-secoisolariciresinol, spatiotemporal regulation of LuPLR1 gene expression in flaxseed, overview) [Fang 2016]; malfunction (RNAi-generated plants exhibit LuPLR1 gene silencing and fail to accumulate secoisolariciresinol diglucoside (SDG). The accumulation of pinoresinol, the substrate of the PLR1 enzyme, in its diglucosylated form (PDG) is increased in transgenic seeds but does not compensate the overall loss of SDG. The monolignol flux is also deviated through the synthesis of 8-5'-linked neolignans dehydrodiconiferyl alcohol glucoside (DCG) and dihydro-dehydrodiconiferyl alcohol glucoside (DDCG)) [Renouard 2014]; metabolism (the enzyme is involved in the biosynthetic pathway of secoisolariciresinol diglucoside in flax Linum usitatissimum, overview. The correlation coefficient between LuPLR1 gene expression and lignan yatein accumulation is low) [Corbin 2017]; physiological function (isozyme LuPLR1 catalyzes the biosynthesis of (+)-secoisolariciresinol ((+)-SECO) leading to (+)-secoisolariciresinol diglucoside in seeds) [Corbin 2017]
Expression in Linum usitatissimum: down-regulated (the expression of the PLR1 gene in the seed coat is down-regulated about 3fold when 0.01 mM fluridone is applied) [Renouard 2012]; up-regulated (the expression of the PLR1 gene in the seed coat is up-regulated about 3fold by 0.1 mM exogenous abscisic acid. There is a high mid-maturation expression of PLR1 gene between developmental stage 2 and stage) [Renouard 2012]
Source tissue in Linum usitatissimum: not expressed in leaf and stem [Hemmati 2010]; root [Hemmati 2010, Corbin 2017]; seed [Hemmati 2010, Renouard 2012, Corbin 2017]; leaf [Hano 2006]; seed coat [Hano 2006, Renouard 2012]; stem [Hano 2006]; embryo [Renouard 2012]; no enzyme activity is detected in the inner integument and the embryo regardless of the developmental stage [Fang 2016]; parenchymal cell (cell layer-specific localization of secoisolariciresinol diglucoside (SDG) in flaxseed coats) [Fang 2016]; seed (spatiotemporal regulation of LuPLR1 gene expression in flaxseed, overview) [Fang 2016]; seed coat (the parenchymatous cell layer of the outer integument of flaxseed coats, the enzyme is strongly expressed in the seed coats of developing flaxseed, quantitative RT-PCR expression analysis or recombinant PLR1 promoter construct in transgenic flaxseed) [Fang 2016]; LuPLR1 RT-PCR expression analysis in different organs, no expression of isozyme LuPLR1 in stems and leaves [Corbin 2017]
Variants in Linum usitatissimum: RNAi-mediated pinoresinol lariciresinol reductase gene silencing, via Agrobacterium tumefaciens strain GV301 transformation, in Linum usitatissimum seed coat with consequences on lignans and neolignans accumulation, LuPLR1 transcript level is strongly reduced in the seeds ofPLR-RNAi plants, phenotype, overview [Renouard 2014]
Cloning in Linum usitatissimum: expressed in Escherichia coli BL21(DE3)pLysS cells [von Heimendahl 2005]; the plasmid is transferred into the disarmed Agrobacter tumefaciens strain GV3101 by triparental mating with Escherichia coli strain HB101 and then introduced into Linum usitatissimum (cv. Barbara) transgenic plants Linum usitatissimum [Hano 2006]; expressed in Escherichia coli strain HB101 [Renouard 2012]; the promoter of one pinoresinol-lariciresinol reductase gene LuPLR1 is fused to a beta-glucuronidase (GUS) reporter gene, and the spatiotemporal regulation of LuPLR1 gene expression via this promoter in flaxseed is determined by histochemical and activity assays of GUS, recombinant expression of the promoter construct in transgenic flaxseed via transformation with Agrobacterium tumefaciens, quantitative RT-PCR expression analysis [Fang 2016]; gene PLR_Lu1, DNA and amino acid sequence determination and analysis, quantitative real-time RT-PCR enzyme expression analysis [Renouard 2014]; gene LuPLR1, quantitative RT-PCR expression analysis of LuPLR1 [Corbin 2017]
Purification in Linum usitatissimum: Ni-NTA column chromatography [von Heimendahl 2005]
Natural substrates and products in Arabidopsis thaliana: (-)-pinoresinol + NADPH + H+ -> (-)-lariciresinol + NADP+ [Zhao 2015]; (-)-pinoresinol is successively converted into (-)-lariciresinol and (+)-secoisolariciresinol by isozyme PrR1, cf. Ec 1.23.1.4 [Zhao 2015]
Substrates and products in Arabidopsis thaliana: (-)-pinoresinol + NADPH + H+ -> (-)-lariciresinol + NADP+ [Nakatsubo 2008]; (-)-pinoresinol + NADPH + H+ -> (-)-lariciresinol + NADP+ (efficient substrate) [Nakatsubo 2008]; the activity toward (+/-)-lariciresinol is 35times lower than that of pinoresinol [Nakatsubo 2008]; the enzyme shows no activity with (+)-pinoresinol and lariciresinol [Nakatsubo 2008]
Cofactors in Arabidopsis thaliana: NADPH [Nakatsubo 2008, Zhao 2015]
KM in Arabidopsis thaliana: 0.0073 mM for (-)-pinoresinol (at pH 7.5 and 30°C) [Nakatsubo 2008]; 0.0126 mM for (-)-pinoresinol (at pH 7.5 and 30°C) [Nakatsubo 2008]
kcat/KM in Arabidopsis thaliana: 1.17 mM-1 s-1 for (-)-pinoresinol (at pH 7.5 and 30°C) [Nakatsubo 2008]; 19 mM-1 s-1 for (-)-pinoresinol (at pH 7.5 and 30°C) [Nakatsubo 2008]
Function in Arabidopsis thaliana: metabolism (the enzyme is involved in the enantiomeric control in lignan biosynthesis) [Nakatsubo 2008]; malfunction (the loss-of-function mutant of PrR1 shows, in addition to elevated levels of pinoresinol, significantly decreased lignin content and a slightly altered lignin structure with lower abundance of cinnamyl alcohol end groups. Stimulated Raman scattering (SRS) microscopy analysis indicates that the lignin content of the prr1-1 loss-of-function mutant is similar to that of wild-type plants in xylem cells, which exhibit a normal phenotype, but is reduced in the fiber cells. The concentration of the lignan, pinoresinol, is 4.8fold higher in the loss-of-function prr1 mutant than in control plants. Impact of loss of function of PrR1 on the cellular distribution of lignin. The PrR1 isozyme mutation alters the expression level of diverse genes, overview) [Zhao 2015]; metabolism (pinoresinol is successively converted into lariciresinol and secoisolariciresinol by PrR. Secoisolariciresinol is glycosylated to secoisolariciresinol diglucoside (SDG). PLR has enantiomeric control on the lignan biosynthetic pathway) [Zhao 2015]; physiological function (pinoresinol reductase (PrR) catalyzes the conversion of the lignan pinoresinol to lariciresinol in Arabidopsis thaliana, where it is encoded by two genes, PrR1 and PrR2, that appear to act redundantly. Association of the lignan biosynthetic enzyme encoded by PrR1 with secondary cell wall biosynthesis in fiber cells. PrR1 is regulated by the secondary cell wall transcription factors SND1 and MYB46. PrR1 plays a role in lignan biosynthesis in aerial tissue) [Zhao 2015]
Source tissue in Arabidopsis thaliana: root (transcript levels in root are higher than those in stem) [Nakatsubo 2008]; stem [Nakatsubo 2008]; PrR1 is highly expressed in lignified inflorescence stem tissue [Zhao 2015]; seed coat [Zhao 2015]
Variants in Arabidopsis thaliana: the prr1-1 knock-out mutant SALK_058467 contains a T-DNA insertion within an exonic region of the PrR1 gene. The concentration of the lignan, pinoresinol, is 4.8fold higher in the loss-of-function prr1 mutant than in control plants. Impact of loss of function of PrR1 on the cellular distribution of lignin [Zhao 2015]
Cloning in Arabidopsis thaliana: expressed in Escherichia coli BL21 (DE3) cells [Nakatsubo 2008]; gene PrR1, PrR1 is co-expressed with many characterized genes involved in secondary cell wall biosynthesis, gene co-expression networks for Arabidopsis thaliana PrR1 and PrR2, overview. PrR1 is regulated by the secondary cell wall transcription factors SND1 and MYB46 [Zhao 2015]
Purification in Arabidopsis thaliana: His-Bind resin affinity column chromatography [Nakatsubo 2008]
Substrates and products in Thuja plicata: (-)-pinoresinol + NADPH + H+ -> (-)-lariciresinol + NADP+ [Fujita 1999, Min 2003]; (-)-lariciresinol + NADPH + H+ -> (+)-secoisolariciresinol + NADP+ [Min 2003]
Cofactors in Thuja plicata: NADPH [Fujita 1999, Min 2003]
Crystal structure in Thuja plicata: vapor diffusion method, using 20% (w/v) polyethylene glycol 8000, 0.1 M MES, pH 6.2, 0.1 M NaCl, and 0.1 M calcium acetate [Min 2003]
Cloning in Thuja plicata: expressed in Escherichia coli Nova Blue cells [Fujita 1999]; expressed in Escherichia coli B834-DE3 cells [Min 2003]
Purification in Thuja plicata: POROS 20 HQ column chromatography and ADP-agarose column chromatography [Min 2003]
Natural substrates and products in Sphingobium sp. SYK-6: (-)-pinoresinol + NADPH + H+ -> (-)-lariciresinol + NADP+ [Tamura 2014]; (-/+)-pinoresinol is successively converted into (-/+)-lariciresinol and (-/+)-secoisolariciresinol by enzyme PinZ [Tamura 2014]
Cofactors in Sphingobium sp. SYK-6: NADPH [Tamura 2014]
Function in Sphingobium sp. SYK-6: physiological function (recombinant expression of gene pinZ in Arabidopsis thaliana causes dynamic metabolic changes in stems, but not in roots and leaves. Expression of pinZ influenced the metabolisms of lignan and glucosinolates but not so much of neolignans such as guaiacylglycerol-8-O-4'-feruloyl ethers) [Tamura 2014]
pH optimum in Sphingobium sp. SYK-6: 7.5 (assay at) [Tamura 2014]
Cloning in Sphingobium sp. SYK-6: gene pinZ, recombinant expression in Arabidopsis thaliana under the control of the cauliflower mosaic virus 35S promoter, pinZ expression causes dynamic metabolic changes in stems, but not in roots and leaves. Accumulation of the glucoside of secoisolariciresinol appears to be elevated in the transgenic plant. Expression of pinZ influenced the metabolisms of lignan and glucosinolates but not so much of neolignans such as guaiacylglycerol-8-O-4'-feruloyl ethers, recombinant enzyme tissue expression pattern in plant seedlings [Tamura 2014]

Enzyme: EC 1.23.1.3: (-)-pinoresinol reductase.
Class: Oxidoreductases > Reducing C-O-C group as acceptor > With NADH or NADPH as donor
Synonyms: (–)-pinoresinol-(–)-lariciresinol reductase, pinoresinol-lariciresinol reductase, pinoresinol/lariciresinol reductase, PLR, PLR-Lu1, PLR-Tp1, PLR-Tp2, PLR1, PrR1, PrR2, SS-pinoresinol-SS-lariciresinol reductase
MetaCyc pathways: matairesinol biosynthesis
Protein in Linum usitatissimum: PLR_Lu1 (Q4R0H9) [von Heimendahl 2005]; studied in [Hemmati 2010, Hano 2006, Renouard 2014]; cultivar Barbara [Renouard 2012]; PLR_Lu1 (Q4R0H9) (cv. Barbara) [Fang 2016, Corbin 2017]
Names used in Linum usitatissimum: pinoresinol-lariciresinol reductase [von Heimendahl 2005, Hano 2006, Renouard 2012, Fang 2016]; PLR-Lu1 [von Heimendahl 2005, Hemmati 2010]; SS-pinoresinol-SS-lariciresinol reductase [Hemmati 2010]; PLR [Hano 2006]; PLR1 [Renouard 2012, Fang 2016, Corbin 2017]; bifunctional pinoresinol-lariciresinol reductase (UniProt) [Fang 2016]; LuPLR1 [Fang 2016, Renouard 2014, Corbin 2017]; cf. EC 1.23.1.4 [Fang 2016, Renouard 2014]; PLR-Lu1 (UniProt) [Fang 2016]; pinoresinol lariciresinol reductase [Renouard 2014]; bifunctional pinoresinol-lariciresinol reductase 1 (UniProt) [Corbin 2017]; cf. EC 1.23.1.3 [Corbin 2017]; pinoresinol-lariciresinol reductase-1 [Corbin 2017]
Protein in Arabidopsis thaliana: PRR1 (Q9FVQ6), PRR2 (Q9SVP6) (PRR1 (Q9FVQ6): ecotype Columbia; PRR2 (Q9SVP6): ecotype Columbia) [Nakatsubo 2008]; PRR1 (Q9FVQ6) [Zhao 2015]
Names used in Arabidopsis thaliana: PrR1 [Nakatsubo 2008, Zhao 2015]; PrR2 [Nakatsubo 2008]; bi-functional pinoresinol/lariciresinol reductase [Zhao 2015]; cf. EC 1.23.1.4 [Zhao 2015]; pinoresinol reductase [Zhao 2015]; pinoresinol reductase 1 [Zhao 2015]; PLR [Zhao 2015]
Protein in Thuja plicata: studied in [Fujita 1999]; PLR_Tp1 (Q9LD14) [Min 2003]
Names used in Thuja plicata: ()-pinoresinol-()-lariciresinol reductase [Fujita 1999]; pinoresinol-lariciresinol reductase [Fujita 1999, Min 2003]; pinoresinol/lariciresinol reductase [Fujita 1999]; PLR-Tp1 [Fujita 1999, Min 2003]; PLR-Tp2 [Min 2003]
Protein in Sphingobium sp. SYK-6: G2IMF2 [Tamura 2014]
Names used in Sphingobium sp. SYK-6: cf. EC 1.23.1.4, EC 1.23.1.1, and EC 1.23.1.2 [Tamura 2014]; pinoresinol reductase [Tamura 2014]; PinZ [Tamura 2014]

References:
[Fujita 1999] Fujita, M.; Gang, D.R.; Davin, L.B.; Lewis, N.G. Recombinant pinoresinol-lariciresinol reductases from western red cedar (Thuja plicata) catalyze opposite enantiospecific conversions (1999), J. Biol. Chem., 274, 618-627.
[Min 2003] Min, T.; Kasahara, H.; Bedgar, D.L.; Youn, B.; Lawrence, P.K.; Gang, D.R.; Halls, S.C.; Park, H.; Hilsenbeck, J.L.; Davin, L.B.; Lewis, N.G.; Kang, C. Crystal structures of pinoresinol-lariciresinol and phenylcoumaran benzylic ether reductases and their relationship to isoflavone reductases (2003), J. Biol. Chem., 278, 50714-50723.
[Nakatsubo 2008] Nakatsubo, T.; Mizutani, M.; Suzuki, S.; Hattori, T.; Umezawa, T. Characterization of Arabidopsis thaliana pinoresinol reductase, a new type of enzyme involved in lignan biosynthesis (2008), J. Biol. Chem., 283, 15550-15557.
[von Heimendahl 2005] von Heimendahl, C.B.; Schaefer, K.M.; Eklund, P.; Sjoeholm, R.; Schmidt, T.J.; Fuss, E. Pinoresinol-lariciresinol reductases with different stereospecificity from Linum album and Linum usitatissimum (2005), Phytochemistry, 66, 1254-1263.
[Hemmati 2010] Hemmati, S.; von Heimendahl, C.B.; Klaes, M.; Alfermann, A.W.; Schmidt, T.J.; Fuss, E. Pinoresinol-lariciresinol reductases with opposite enantiospecificity determine the enantiomeric composition of lignans in the different organs of Linum usitatissimum L. (2010), Planta Med., 76, 928-934.
[Hano 2006] Hano, C.; Martin, I.; Fliniaux, O.; Legrand, B.; Gutierrez, L.; Arroo, R.R.; Mesnard, F.; Lamblin, F.; Laine, E. Pinoresinol-lariciresinol reductase gene expression and secoisolariciresinol diglucoside accumulation in developing flax (Linum usitatissimum) seeds (2006), Planta, 224, 1291-1301.
[Renouard 2012] Renouard, S.; Corbin, C.; Lopez, T.; Montguillon, J.; Gutierrez, L.; Lamblin, F.; Laine, E.; Hano, C. Abscisic acid regulates pinoresinol-lariciresinol reductase gene expression and secoisolariciresinol accumulation in developing flax (Linum usitatissimum L.) seeds (2012), Planta, 235, 85-98.
[Tamura 2014] Tamura, M.; Tsuji, Y.; Kusunose, T.; Okazawa, A.; Kamimura, N.; Mori, T.; Nakabayashi, R.; Hishiyama, S.; Fukuhara, Y.; Hara, H.; Sato-Izawa, K.; Muranaka, T.; Saito, K.; Katayama, Y.; Fukuda, M.; Masai, E.; Kajita, S. Successful expression of a novel bacterial gene for pinoresinol reductase and its effect on lignan biosynthesis in transgenic Arabidopsis thaliana (2014), Appl. Microbiol. Biotechnol., 98, 8165-8177 .
[Fang 2016] Fang, J.; Ramsay, A.; Renouard, S.; Hano, C.; Lamblin, F.; Chabbert, B.; Mesnard, F.; Schneider, B. Laser microdissection and spatiotemporal pinoresinol-lariciresinol reductase gene expression assign the cell layer-specific accumulation of secoisolariciresinol diglucoside in flaxseed coats (2016), Front. Plant Sci., 7, 1743 .
[Renouard 2014] Renouard, S.; Tribalatc, M.A.; Lamblin, F.; Mongelard, G.; Fliniaux, O.; Corbin, C.; Marosevic, D.; Pilard, S.; Demailly, H.; Gutierrez, L.; Hano, C.; Mesnard, F.; Laine, E. RNAi-mediated pinoresinol lariciresinol reductase gene silencing in flax (Linum usitatissimum L.) seed coat consequences on lignans and neolignans accumulation (2014), J. Plant Physiol., 171, 1372-1377 .
[Zhao 2015] Zhao, Q.; Zeng, Y.; Yin, Y.; Pu, Y.; Jackson, L.A.; Engle, N.L.; Martin, M.Z.; Tschaplinski, T.J.; Ding, S.Y.; Ragauskas, A.J.; Dixon, R.A. Pinoresinol reductase 1 impacts lignin distribution during secondary cell wall biosynthesis in Arabidopsis (2015), Phytochemistry, 112, 170-178 .
[Corbin 2017] Corbin, C.; Drouet, S.; Mateljak, I.; Markulin, L.; Decourtil, C.; Renouard, S.; Lopez, T.; Doussot, J.; Lamblin, F.; Auguin, D.; Laine, E.; Fuss, E.; Hano, C. Functional characterization of the pinoresinol-lariciresinol reductase-2 gene reveals its roles in yatein biosynthesis and flax defense response (2017), Planta, 246, 405-420 .